Adss1 (MGI:MGI:87947)
Organism: Mus musculus
Type: Gene Ontology causal activity model

Annotated activities:
- Adss1 has adenylosuccinate synthase activity [PMID 11560929]
- Adss1 acts causally upstream of or within purine nucleotide metabolic process [PMID 1939273]
- Adss1 has protein binding; input Adss1 [PMID 11560929]
Other statements:
- Adss1 (located in cytoplasm) [PMID 1939273]